MNXR185101: reaction in the MetaNetX namespace

Reaction: 2-methyl-3-[(2E)-5-carboxy-3-methylpent-2-enyl]-1,4-naphthoquinone = omega-carboxyphylloquinone
Not balanced or not checked.
Compounds:
- 2-methyl-3-[(2E)-5-carboxy-3-methylpent-2-enyl]-1,4-naphthoquinone (MNXM735310; chebi:89489), C18H18O4, charge 0, SMILES CC1=C(C/C=C(\C)CCC(=O)O)C(=O)C2=CC=CC=C2C1=O
- omega-carboxyphylloquinone (MNXM819054; metacycM:CPD-21320), C31H43O4, charge -1, SMILES CC1=C(C/C=C(\C)CCCC(C)CCCC(C)CCCC(C)C(=O)[O-])C(=O)C2=C(C=CC=C2)C1=O

The same reaction in each source database:
- MetaCyc RXN-19685: omega-carboxyphylloquinone => D-glucuronosyl-(4E)-4-methyl-6-(3-methyl-1,4-dioxonaphthalen-2-yl)hex-4-enoate
- ModelSEED rxn43354: omega-carboxyphylloquinone = D-glucuronosyl-(4E)-4-methyl-6-(3-methyl-1,4-dioxonaphthalen-2-yl)hex-4-enoate
